Pathway: dTTP biosynthesis
Organism: Methanosarcina mazei (strain ATCC BAA-159 / DSM 3647 / Goe1 / Go1 / JCM 11833 / OCM 88) (Methanosarcina frisia)

Class: Pyrimidine metabolism

Member: Putative thymidylate synthase, gene thyA (MM_1237), UniProt Q8PXI1, EC 2.1.1.-
  Location: Cytoplasm
  Function: May catalyze the biosynthesis of dTMP using an unknown cosubstrate.
  Evidence for the pathway: by sequence model
